Illustration of GDNF signaling disruption by coated silver nanoparticles
Silver Nanoparticles Disrupt GDNF/Fyn kinase Signaling in Spermatogonial Stem Cells. Laura K. Braydich-Stolle, et al. Toxicol Sci. 2010 Aug;116(2):577-589. PMC2905406, F10

Illustration of GDNF signaling disruption by coated silver nanoparticles. A: potential targets for disruption of GDNF signaling in C18-4 cells that inhibit proliferation. (1) Nanoparticles bind to GDNF and prevent receptor binding, (2) nanoparticles bind to receptors and prevent GDNF from binding, (3) nanoparticles interact with the Ret receptor and prevent activation of the receptor and downstream elements, (4) nanoparticles bind to Fyn kinase and prevent activation of Fyn and downstream elements, and (5) nanoparticles interact with proteins in the PI3/Akt pathway. B: model of C18-4 cell growth disruption by silver nanoparticles. The silver nanoparticles promoted a decrease in Fyn activity, which disrupted Akt activity and promoted a decline in N-myc expression, leading ultimately to a decline in cell proliferation. GDNF binding and Ret activation are not affected.

Possible Homo sapiens genes, matched automatically to the figure's text: GDNF, RET, FYN, PI3
Possible Mus musculus genes, matched automatically to the figure's text: ag, Gdnf, Ret, Fyn
